# Par3-Apc-Kif3a complex
Organism: Rattus norvegicus
Source: CORUM 5.0

Subunits:
Apc
Kif3a
Pard3